hsa-miR-3622a-5p
Homo sapiens, miRTarBase

Content: experimentally tested microRNA to target interactions; genes are those of the organism named

Weak evidence from HITS-CLIP, PMID 19536157 (1):
- HLX (H2.0 like homeobox)

Weak evidence from HITS-CLIP, PMID 21572407 (2):
- C1RL (complement C1r subcomponent like)
- CCS (copper chaperone for superoxide dismutase)

Weak evidence from HITS-CLIP, PMID 23313552 (2):
- QNG1 (Q-nucleotide N-glycosylase 1)
- WRN (WRN RecQ like helicase)

Weak evidence from HITS-CLIP, PMID 23824327 (15):
- SRRD (SRR1 domain containing)
- VEZT (vezatin, adherens junctions transmembrane protein)
- DSN1 (DSN1 component of MIS12 kinetochore complex)
- ATAT1 (alpha tubulin acetyltransferase 1)
- SGPL1 (sphingosine-1-phosphate lyase 1)
- APAF1 (apoptotic peptidase activating factor 1)
- SS18 (SS18 subunit of BAF chromatin remodeling complex)
- PAFAH1B2 (platelet activating factor acetylhydrolase 1b catalytic subunit 2)
- C1QTNF6 (C1q and TNF related 6)
- GOLGA2 (golgin A2)
- MTHFD1L (methylenetetrahydrofolate dehydrogenase (NADP+ dependent) 1 like)
- LFNG (LFNG O-fucosylpeptide 3-beta-N-acetylglucosaminyltransferase)
- DPP9 (dipeptidyl peptidase 9)
- RPL7L1 (ribosomal protein L7 like 1)
- NANOS1 (nanos C2HC-type zinc finger 1)

Weak evidence from HITS-CLIP, PMID 24906430 (1):
- RRP36 (ribosomal RNA processing 36)

Weak evidence from HITS-CLIP, PMID 27418678 (1):
NOS1

Weak evidence from PAR-CLIP, PMID 20371350 (11):
NSD2 C3orf62 ABITRAM PPWD1 JADE3 FMNL3 ZNF449 FCHSD2 ZBTB33 ZBED3 SLC38A12

Weak evidence from PAR-CLIP, PMID 21572407 (2):
- LCOR (ligand dependent nuclear receptor corepressor)
- ZSWIM6 (zinc finger SWIM-type containing 6)

Weak evidence from PAR-CLIP, PMID 22012620 (3):
- GMDS (GDP-mannose 4,6-dehydratase)
- SLC8A1 (solute carrier family 8 member A1)
- YIPF4 (Yip1 domain family member 4)

Weak evidence from PAR-CLIP, PMID 22291592 (10):
LTBP2 ACTRT3 EIF3H EMP1 TBX15 ZNF704 CLOCK SDE2 PLEKHG2 ADA2

Weak evidence from PAR-CLIP, PMID 23446348 (4):
CREBZF GOLGA8IP GOLGA8J MGAT4A

Weak evidence from PAR-CLIP, PMID 23592263 (8):
ATP6V0B, LMNB2, NR3C1, S1PR3, H6PD, CCDC9B, GOLGA8A, GABRB1

Weak evidence from PAR-CLIP, PMID 26701625 (4):
CTXN1 RHOG TOR4A TPI1

Weak evidence from PAR-CLIP, PMID 27292025 (2):
- TXNL4A (thioredoxin like 4A)
- NCAM2 (neural cell adhesion molecule 2)
